TGFB stimulation of EMT, angiogenesis, and stemness in breast cancer progression toward metastasis
Regulation of breast cancer metastasis signaling by miRNAs. Belinda J. Petri, et al. Cancer Metastasis Rev. ;39(3):837-886. PMC7487050, F3

TGFβ binds TGFβ type I and II receptors and phosphorylates SMAD2 and SMAD3. SMADs 2/3 form a complex with SMAD4, translocate into the nucleus to bind HMGA2, a chromatin remodeling factor, and activate the transcription of SNAI1, SNAI2, ZEB1/2 and TWIST1. These transcription factors suppress CDH1 and increase VEGFA, in addition to regulating other genes in EMT (not shown). Canonical NOTCH signaling is initiated by interaction of ligands from one cell, e.g., Jagged (JAG1, JAG2), Delta-like (DLL1,2,3,4) and cognate NOTCH (NOTCH1,2,3,4,5) receptors on adjacent cells. The interaction activates cleavage of NOTCH receptor(s) by ADAM10 or ADAM17. γ-secretase cleavage releases NOTCH intracellular domain (NICD) that goes to the nucleus and interacts with RBPJ and MAML1 (Mastermind Like Transcriptional Coactivator 1) as a coactivator to stimulate gene transcription, including by interaction with NFκB. NICD also interacts with SMAD3 to regulate gene transcription. The indicated miRNAs and targets in this pathway are summarized in –.

Possible Homo sapiens genes, matched automatically to the figure's text: RHOA, PTEN, NANOG, SALL4, TGFBR1, TWIST1, VEGFA, HOXD10, RHOC, SMAD2, SMAD3, ZEB2, ZEB1, SMAD4, CDH1, MIR372, MIR520C, HMGA2, JAG1, JAG2, DLL1, DLL3, DLL4, MIR98, TH, NOTCH4, NOTCH1, NOTCH3, NOTCH2, MIR506, MIR421, MIR544A, ADAM10, ADAM17
Possible Mus musculus genes, matched automatically to the figure's text: Rhoa, Pten, Nanog, Sall4, ras, Tgfbr1, Twist1, Vegfa, Hoxd10, Rhoc, Smad2, Smad3, Zeb2, Zeb1, Smad4, ci, Cdh1, Hmga2, Jag1, Jag2, Dll1, Dll3, Dll4, Mir98, Th, Notch4, Notch1, Notch3, Notch2, Mir421, Adam10, Adam17
